Organism: Homo sapiens
Source: UniProt family, family

Members (11):
- IPO11, IPO13, IPO4, IPO5, IPO7, IPO8, IPO9, KPNB1, RANBP6, TNPO1, TNPO2

Category: Importin beta